Target: ZNF471
Organism: Homo sapiens
Identifier: Q9BX82
Protein name: Zinc finger protein 471

Regulation collected from pathway and interaction resources:
1. Signalling regulators without a cited paper, each activates ZNF471: CLK1 [Wang]

Intercellular roles and location: intracellular